Diazepam degradation pathway (EAWAG Biocatalysis/Biodegradation Database)

Diazepam, 7-chloro-1-methyl-5-phenyl-3H-1,4-benzodiazepin-2-one, is a widely used drug. It is used as an anticonvulsant, sedative, and muscle relaxant, and has a long duration of action (PubChem, 2011).
The fungus Aspergillus niger J/8 N-demethylates diazepam to form 7-chloro-5-phenyl-3H-1,4-benzodiazepin-2-one. This demethylation step may be carried out by a transmethylase, hydrolytic demethylase or one of several different types of oxidative demethylases, so the generic "A" is used. The diazepin ring in the demethylated compound is then cleaved. It transiently forms 2-amino-N-(2-benzoyl-4-chlorophenyl)acetamide, which is N-acetylated to form N-(2-benzoyl-4-chlorophenyl)-2-acetamidoacetamide. The fungus Penicillium velutinum cleaves the diazepin ring at the same position without prior N-demethylation and performs the same N-acetylation, to form N-(2-benzoyl-4-chlorophenyl-2-acetamido-N-methylacetamide. Other fungi can demethylate diazepam, but this is the first report of fungal diazepam ring cleavage (Ambrus et al. 1975).
A mixed microbial culture from activated sludge treatment has also been shown to demethylate diazepam to form 7-chloro-5-phenyl-3H-1,4-benzodiazepin-2-one (Helbling et al., 2010). The same culture also formed a mono-hydroxylated diazepam derivative, but the exact position of the hydroxyl group was not further specified.
Diazepam Diazepam
Aspergillus niger J/8 Penicillium velutinum
| |
| |
| A | diazepam | | cyclohydrolase
| |
v v
7-Chloro-5-phenyl- [2-Amino-N-(2-benzoyl-]
3H-1,4-benzodiazepin-2-one [4-chlorophenyl)-N-methylacetamide]
| |
| 7-chloro-5-phenyl-3H- | 2-amino-N-(2-benzoyl- | 1,4-benzodiazepin-2-one | 4-chlorophenyl)-N-methylacetamide | cyclohydrolase | N-acetylase | | v v [2-Amino-N-(2-benzoyl-] N-(2-benzoyl-4-chlorophenyl- [4-chlorophenyl)acetamide] 2-acetoamido-N-methylacetamide | | 2-amino-N-(2-benzoyl- | 4-chlorophenyl)acetamide | N-acetylase | v N-(2-benzoyl-4-chlorophenyl)- 2-acetamidoacetamide
Organisms known to start this pathway: Aspergillus niger J/8; Penicillium velutinum.

Reactions in order from the starting compound:
1. Diazepam => 7-Chloro-5-phenyl-3H-1,4-benzodiazepin-2-one + CH2; catalysed by no enzyme named; rule bt0243: N-substituted Amide to Amide + Aldehyde or Ketone; reference: Ambrus G, Albrecht K, Horvath G. Acta Microbiol Acad Sci Hung (1975) 22(2): 145-52.
2. Diazepam + H2O => 2-Amino-N-(2-benzoyl-4-chlorophenyl)-N-methylacetamide; catalysed by diazepam cyclohydrolase (EC 3.5.-.-); rule bt0391: cyclic Imine to Ketone + Amine; reference: Ambrus G, Albrecht K, Horvath G. Acta Microbiol Acad Sci Hung (1975) 22(2): 145-52.
3. Acetate + 2-Amino-N-(2-benzoyl-4-chlorophenyl)acetamide => N-(2-Benzoyl-4-chlorophenyl)-2-acetamidoacetamide + OH-; catalysed by 2-amino-N-(2-benzoyl-4-chlorophenyl)acetamide N-acetylase (EC 3.5.1.-); reference: Ambrus G, Albrecht K, Horvath G. Acta Microbiol Acad Sci Hung (1975) 22(2): 145-52.
4. Acetate + 2-Amino-N-(2-benzoyl-4-chlorophenyl)-N-methylacetamide => N-(2-Benzoyl-4-chlorophenyl)-2-acetamido-N-methylacetamide + OH-; catalysed by 2-amino-N-(2-benzoyl-4-chlorophenyl)-N-methylacetamide N-acetylase (EC 3.5.1.-); reference: Ambrus G, Albrecht K, Horvath G. Acta Microbiol Acad Sci Hung (1975) 22(2): 145-52.
5. 7-Chloro-5-phenyl-3H-1,4-benzodiazepin-2-one + H2O => 2-Amino-N-(2-benzoyl-4-chlorophenyl)acetamide; catalysed by 7-chloro-5-phenyl-3H-1,4-benzodiazepin-2-one cyclohydrolase (EC 3.5.-.-); rule bt0391: cyclic Imine to Ketone + Amine; reference: Ambrus G, Albrecht K, Horvath G. Acta Microbiol Acad Sci Hung (1975) 22(2): 145-52.